Ortholog: actin beta/gamma 1
KEGG ortholog K05692
Symbol: ACTB_G1

## Pathways
- ATP-dependent chromatin remodeling (map03082)
- Rap1 signaling pathway (map04015)
- Phagosome (map04145)
- Apoptosis (map04210)
- Hippo signaling pathway (map04390)
- Hippo signaling pathway - fly (map04391)
- Focal adhesion (map04510)
- IgSF CAM signaling (map04517)
- Integrin signaling (map04518)
- Cadherin signaling (map04519)
- Adherens junction (map04520)
- Tight junction (map04530)
- Platelet activation (map04611)
- Neutrophil extracellular trap formation (map04613)
- Leukocyte transendothelial migration (map04670)
- Thermogenesis (map04714)
- Phototransduction - fly (map04745)
- Regulation of actin cytoskeleton (map04810)
- Motor proteins (map04814)
- Cytoskeleton in muscle cells (map04820)
- Thyroid hormone signaling pathway (map04919)
- Oxytocin signaling pathway (map04921)
- Gastric acid secretion (map04971)
- Amyotrophic lateral sclerosis (map05014)
- Bacterial invasion of epithelial cells (map05100)
- Vibrio cholerae infection (map05110)
- Pathogenic Escherichia coli infection (map05130)
- Shigellosis (map05131)
- Salmonella infection (map05132)
- Yersinia infection (map05135)
- Influenza A (map05164)
- Proteoglycans in cancer (map05205)
- Hepatocellular carcinoma (map05225)
- Hypertrophic cardiomyopathy (map05410)
- Arrhythmogenic right ventricular cardiomyopathy (map05412)
- Dilated cardiomyopathy (map05414)
- Viral myocarditis (map05416)
- Fluid shear stress and atherosclerosis (map05418)

## Diseases
- Deafness, autosomal dominant (H00604)
- Thrombocytopenia (THC) (H00978)
- Juvenile-onset dystonia (H01255)
- Bilateral sudden sensorineural hearing loss (H01705)
- Baraitser-Winter syndrome (H02023)
- Becker nevus syndrome (H02716)

## Functional classification
- KEGG Orthology (KO) > Brite Hierarchies > Protein families: genetic information processing > Transcription machinery
- KEGG Orthology (KO) > Brite Hierarchies > Protein families: genetic information processing > Messenger RNA biogenesis
- KEGG Orthology (KO) > Brite Hierarchies > Protein families: genetic information processing > Chromosome and associated proteins
- KEGG Orthology (KO) > Brite Hierarchies > Protein families: genetic information processing > Mitochondrial biogenesis
- KEGG Orthology (KO) > Brite Hierarchies > Protein families: signaling and cellular processes > Cytoskeleton proteins
- KEGG Orthology (KO) > Brite Hierarchies > Protein families: signaling and cellular processes > Exosome
- Transcription machinery > Eukaryotic type > RNA polymerase II system > Coactivators > BAF/PBAF complex
- Messenger RNA biogenesis > Eukaryotic type > mRNA surveillance and transport factors > Factors involved in mRNA localization > Factors that have mRNA localization signals
- Chromosome and associated proteins > Eukaryotic type > Histone modification proteins > HAT complexes > TIP60 complex
- Chromosome and associated proteins > Eukaryotic type > Histone modification proteins > HAT complexes > NuA4 complex
- Chromosome and associated proteins > Eukaryotic type > Chromatin remodeling factors > BAF complex
- Chromosome and associated proteins > Eukaryotic type > Chromatin remodeling factors > PBAF complex
- Chromosome and associated proteins > Eukaryotic type > Chromatin remodeling factors > GBAF(ncBAF) complex
- Chromosome and associated proteins > Eukaryotic type > Chromatin remodeling factors > SWR1 complex
- Mitochondrial biogenesis > Mitochondrial quality control factors > Mitochondrial dynamics > Actin cytoskeleton organization
- Cytoskeleton proteins > Eukaryotic cytoskeleton proteins > Actin filaments / Microfilaments > Actins > Actins
- Exosome > Exosomal proteins > Proteins found in most exosomes

## Genes in model organisms
- Homo sapiens (human): ACTB, ACTG1
- Mus musculus (house mouse): Actb, Actg1
- Drosophila melanogaster (fruit fly): Act57B, Act42A, Act87E, Act5C, Act88F, Act79B
- Caenorhabditis elegans (nematode): act-4, act-3, act-2, act-1, act-5
- Rattus norvegicus (rat): Actg1l1, Potef-ps1, Actg1, Actb
- Danio rerio (zebrafish): actb1, actb2

## References
- Krause M et al. Wild-type and mutant actin genes in Caenorhabditis elegans. J Mol Biol 208:381-92 (1989) PMID:2795655
- Ohmori H et al. Direct proof that the primary site of action of cytochalasin on cell motility processes is actin. J Cell Biol 116:933-41 (1992) PMID:1734024
- Erba HP et al. Nucleotide sequence of the human gamma cytoskeletal actin mRNA: anomalous evolution of vertebrate non-muscle actin genes. Nucleic Acids Res 14:5275-94 (1986) PMID:3737401
